SDR39U1
Organism: Homo sapiens
Identifier: Q9NRG7
Protein name: Epimerase family protein SDR39U1

Regulation collected from pathway and interaction resources:
1. HIF1A (Hypoxia-inducible factor 1-alpha) regulates transcription of SDR39U1 [HTRIdb; PMID 19828020]

Intercellular roles and location: intracellular